A mathematical model

Component C
  C = kf1 * L * R / (kr1 + kt + (k_x1 + ke) * K_X * R)
Component D
  D = K_X * R * C
  K_X = kx2 / (k_x2 + k_x1 + ke)
Component R
  values: R_initial = 2000 nanomolar
  R = R_initial - (C + 2 * ke / kt * (1 + krec / kdeg) * D)
Component Ri
  values: Ri = 200 nanomolar
  d(Ri)/dtime = kt * (R + C) - (krec + kdeg) * Ri
Component signal
  signal = 2 * D / 200 / (kappaE + 2 * D / 200)
Component model_parameters
  values: kf1 = 0.1 second order rate constant, kx2 = 4.83 second order rate constant, k_x2 = 0.016 first order rate constant, ke = 0.1 first order rate constant, kt = 0.005 first order rate constant, krec = 0 first order rate constant, kdeg = 0.05 first order rate constant, Vs = 10 flux, L = 0.01 nanomolar, kappaE = 0.2, KD = 1 nanomolar
  kr1 = KD * kf1
  k_x1 = 0.01 * kr1

This is Mathematical model of human growth hormone (hGH)-stimulated cell proliferation explains the efficacy of hGH variants as receptor agonists or antagonists (CellML model, repository ModelEngineering/ExplorerSB).

Publication: PMID 15458315

This CellML model runs in OpenCell (but not COR due to the presence of differential algebraic equations). The units have been checked and they are consistent. The CellML model may recreate the results of the original published model but there is no simple validation method as there are no "concentration against time" figures in the paper. The CellML model is based on equations A2-A5 from the Appendix (steady state model). Parameter values were taken from table 1 in the paper and were also supplied through correspondence with the original model author.
ABSTRACT: Human growth hormone (hGH) is a therapeutically important endocrine factor that signals various cell types. Structurally and functionally, the interactions of hGH with its receptor have been resolved in fine detail, such that hGH and hGH receptor variants can be practically engineered by either random or rational approaches to achieve significant changes in the free energies of binding. A somewhat unique feature of hGH action is its homodimerization of two hGH receptors, which is required for intracellular signaling and stimulation of cell proliferation, yet the potencies of hGH mutants in cell-based assays rarely correlate with their overall receptor-binding avidities. Here, a mathematical model of hGH-stimulated cell signaling is posed, accounting not only for binding interactions at the cell surface but induction of receptor endocytosis and downregulation as well. Receptor internalization affects ligand potency by imposing a limit on the lifetime of an active receptor complex, irrespective of ligand-receptor binding properties. The model thus explains, in quantitative terms, the numerous published observations regarding hGH receptor agonism and antagonism and challenges the interpretations of previous studies that have not considered receptor trafficking as a central regulatory mechanism in hGH signaling.
The original paper reference is cited below:
Mathematical model of human growth hormone (hGH)-stimulated cell proliferation explains the efficacy of hGH variants as receptor agonists or antagonists, Jason M. Haugh, 2004, Biotechnology Progress, volume 20, issue 5, 1337-1344. PubMed ID: 15458315